Organism: Saccharomyces cerevisiae S288C
Source: YHTP2008, clusters from affinity purification and mass spectrometry

Subunits:
- RGP1
- RIC1

Related known complex: Ric1p-Rpg1p complex 

Complex: High-throughput cluster 362